A KEGG ortholog group

Pathways:
- Homologous recombination (map03440)

Diseases:
- Breast cancer (H00031)
- Non-Hodgkin lymphoma (H02418)

Functional classification:
- KEGG Orthology (KO) > Brite Hierarchies > Protein families: genetic information processing > DNA repair and recombination proteins
- DNA repair and recombination proteins > Eukaryotic type > DSBR (double strand breaks repair) > HR (homologous recombination) > Rad54 family proteins

This ortholog is DNA repair and recombination protein RAD54 and RAD54-like protein.
KEGG ortholog K10875
Symbol: RAD54L, RAD54
EC: 5.6.2.-

Genes in model organisms:
- Homo sapiens (human): RAD54L
- Mus musculus (house mouse): Rad54l
- Drosophila melanogaster (fruit fly): okr
- Caenorhabditis elegans (nematode): rad-54.L
- Saccharomyces cerevisiae (budding yeast): RAD54
- Arabidopsis thaliana (thale cress): chr31, DRD1, CHR34, RAD54, CHR40, CHR38, CHR42
- Rattus norvegicus (rat): Rad54l
- Danio rerio (zebrafish): rad54l
- Schizosaccharomyces pombe (fission yeast): rad54
- Oryza sativa japonica (Japanese rice): 107277028, 107277180, OsJ_08484, 4338690, 4340671, 4343066, 4344376, 9267584

Cross-references:
- COG: COG0553

References:
- Sigurdsson S et al. Homologous DNA pairing by human recombination factors Rad51 and Rad54. J Biol Chem 277:42790-4 (2002) doi:10.1074/jbc.M208004200
- Solinger JA et al. Rad54, a Swi2/Snf2-like recombinational repair protein, disassembles Rad51:dsDNA filaments. Mol Cell 10:1175-88 (2002) doi:10.1016/S1097-2765(02)00743-8
